MNXR143617: R07707

Reaction: 9-phenanthrol (MNXM6990) = (9R,10S)-9,10-epoxy-9,10-dihydrophenanthrene (MNXM739735)
Mass and charge balanced.

The same reaction in each source database:
- KEGG R07707: Phenanthrene-9,10-oxide <=> 9-Hydroxyphenanthrene
- ModelSEED rxn07521 (R07707): Phenanthrene-9,10-oxide = 9-Phenanthrol
